OptFlux repository model iRsp1095: Transport, inner membrane
Organism: an organism that the file does not name
149 reactions.

- Sodium [periplasm] + Riboflavin [periplasm] -> Riboflavin [cytosol] + Sodium [cytosol]. Riboflavin via Na+ symport, no gene assigned.
- Xanthine [periplasm] + Sodium [periplasm] -> Sodium [cytosol] + Xanthine [cytosol]. Xanthine via Na+ symport, no gene assigned.
- Sodium [periplasm] + Hypoxanthine [periplasm] -> Sodium [cytosol] + Hypoxanthine [cytosol]. Hypoxanthine via Na+ symport, no gene assigned.
- Sodium [periplasm] + 5,6-Dihydrouracil [periplasm] -> Sodium [cytosol] + 5,6-Dihydrouracil [cytosol]. 5,6-Dihydrouracil via Na+ symport, no gene assigned.
- Sodium [periplasm] + Thymine [periplasm] -> Sodium [cytosol] + Thymine [cytosol]. Thymine via Na+ symport, no gene assigned.
- Sodium [periplasm] + Guanine [periplasm] -> Sodium [cytosol] + Guanine [cytosol]. Guanine via Na+ symport, no gene assigned.
- H [periplasm] + D-Glucuronate [periplasm] <-> D-Glucuronate [cytosol] + H [cytosol]. D-Glucuronate via proton symport, no gene assigned.
- H [periplasm] + D-Gluconicacid [periplasm] <-> D-Gluconicacid [cytosol] + H [cytosol]. Gluconate via proton symport, no gene assigned.
- Adenine [periplasm] + Sodium [periplasm] -> Sodium [cytosol] + Adenine [cytosol]. Adenine via Na+ symport, no gene assigned.
- H2O [cytosol] + ATP [cytosol] + Potassium [periplasm] -> H [cytosol] + Orthophosphate [cytosol] + Potassium [cytosol] + ADP [cytosol]. ABC Potassium transporter, no gene assigned.
- (S)-Lactate [periplasm] + H [periplasm] -> H [cytosol] + (S)-Lactate [cytosol]. (S)-Lactate via proton symport, no gene assigned.
- 2 Sodium [periplasm] + (R)-Malate [periplasm] <-> 2 Sodium [cytosol] + (R)-Malate [cytosol]. (R)-Malate transport via Na+ symport, no gene assigned.
- Magnesium [periplasm] -> Magnesium [cytosol]. Magnesium transporter, no gene assigned.
- H [periplasm] + Benzoate [periplasm] -> H [cytosol] + Benzoate [cytosol]. Benzoate via proton symport, no gene assigned.
- H [periplasm] + (R)-Lactate [periplasm] -> (R)-Lactate [cytosol] + H [cytosol]. (R)-Lactate via proton symport, no gene assigned.
- Sodium [periplasm] + Cytosine [periplasm] -> Cytosine [cytosol] + Sodium [cytosol]. Cytosine via Na+ symport, no gene assigned.
- Urea [periplasm] <-> Urea [cytosol]. Urea via diffusion, no gene assigned.
- H [periplasm] + beta-Alanine [periplasm] -> H [cytosol] + beta-Alanine [cytosol]. Beta-Alanine via proton symport, no gene assigned.
- Sodium [periplasm] + Uracil [periplasm] -> Sodium [cytosol] + Uracil [cytosol]. Uracil via Na+ symport, no gene assigned.
- H2O [cytosol] + ATP [cytosol] + L-Ornithine [periplasm] -> L-Ornithine [cytosol] + H [cytosol] + Orthophosphate [cytosol] + ADP [cytosol]. ABC L-Ornithine transporter, no gene assigned.
- Formaldehyde [periplasm] <-> Formaldehyde [cytosol]. Formaldehyde via diffusion, no gene assigned.
- H [periplasm] + Formate [periplasm] <-> H [cytosol] + Formate [cytosol]. Formate via proton symport, no gene assigned.
- H2O [cytosol] + ATP [cytosol] + L-Threonine [periplasm] -> L-Threonine [cytosol] + H [cytosol] + Orthophosphate [cytosol] + ADP [cytosol]. ABC L-Threonine transporter, no gene assigned.
- Sodium [periplasm] + Glyoxylate [periplasm] -> Glyoxylate [cytosol] + Sodium [cytosol]. Glyoxylate via Na+ symport, no gene assigned.
- H2O [cytosol] + ATP [cytosol] + L-Serine [periplasm] -> L-Serine [cytosol] + H [cytosol] + Orthophosphate [cytosol] + ADP [cytosol]. ABC L-Serine transporter, no gene assigned.
- L-Tryptophan [periplasm] + H2O [cytosol] + ATP [cytosol] -> L-Tryptophan [cytosol] + H [cytosol] + Orthophosphate [cytosol] + ADP [cytosol]. ABC L-Tryptophan transporter, no gene assigned.
- D-Glucose [periplasm] + H2O [cytosol] + ATP [cytosol] -> D-Glucose [cytosol] + H [cytosol] + Orthophosphate [cytosol] + ADP [cytosol]. ABC Glucose transporter, no gene assigned.
- Sodium [periplasm] + Acetate [periplasm] -> Sodium [cytosol] + Acetate [cytosol]. Acetate via Na+ symport, no gene assigned.
- H2O [cytosol] + ATP [cytosol] + L-Phenylalanine [periplasm] -> L-Phenylalanine [cytosol] + H [cytosol] + Orthophosphate [cytosol] + ADP [cytosol]. ABC L-phenylalanine transporter, no gene assigned.
- D-Mannose [periplasm] + Phosphoenolpyruvate [cytosol] -> D-Mannose6-phosphate [cytosol] + Pyruvate [cytosol]. mannose transport via PEP:Pyr PTS, no gene assigned.
- 2 Sodium [periplasm] + Pyruvate [periplasm] <-> 2 Sodium [cytosol] + Pyruvate [cytosol]. Pyruvate transport via Na+ symport, no gene assigned.
- Phosphoenolpyruvate [cytosol] + D-Fructose [periplasm] <-> D-Fructose1-phosphate [cytosol] + Pyruvate [cytosol]. Fructose transport via PEP:Pyr PTS, no gene assigned.
- Zinc [periplasm] + H2O [cytosol] + ATP [cytosol] -> H [cytosol] + Zinc [cytosol] + Orthophosphate [cytosol] + ADP [cytosol]. ABC zinc transporter, no gene assigned.
- H2O [cytosol] + ATP [cytosol] + Taurine [periplasm] -> H [cytosol] + Orthophosphate [cytosol] + Taurine [cytosol] + ADP [cytosol]. Taurine ABC transporter, no gene assigned.
- Heme [cytosol] + H2O [cytosol] + ATP [cytosol] -> Heme [periplasm] + H [cytosol] + Orthophosphate [cytosol] + ADP [cytosol]. ABC heme exporter, no gene assigned.
- sulfate [periplasm] + H2O [cytosol] + ATP [cytosol] -> Sulfate [cytosol] + H [cytosol] + Orthophosphate [cytosol] + ADP [cytosol]. ABC sulfate transporter, no gene assigned.
- Sodium [periplasm] + sulfate [periplasm] <-> Sodium [cytosol] + Sulfate [cytosol]. Sodium/Sulfate symporter, no gene assigned.
- H2O [cytosol] + ATP [cytosol] + Cu2+ [periplasm] -> H [cytosol] + Orthophosphate [cytosol] + Cu2+ [cytosol] + ADP [cytosol]. ABC Cu2+ transporter, no gene assigned.
- CO2 [periplasm] <-> CO2 [cytosol]. CO2 transport via diffusion, no gene assigned.
- Oxygen [periplasm] <-> Oxygen [cytosol]. O2 transport via diffusion, no gene assigned.
- alpha,alpha-Trehalose [periplasm] + H2O [cytosol] + ATP [cytosol] -> alpha,alpha-Trehalose [cytosol] + H [cytosol] + Orthophosphate [cytosol] + ADP [cytosol]. ABC trehalose transporter, no gene assigned.
- H2O [cytosol] -> H2O [periplasm]. H2O transport via diffusion, no gene assigned.
- Sodium [periplasm] + Calcium [cytosol] <-> Sodium [cytosol] + Calcium [periplasm]. Sodium/Calcium antiporter (1:1), no gene assigned.
- Sodium [cytosol] + H [periplasm] <-> Sodium [periplasm] + H [cytosol]. Sodium/H+ antiporter, no gene assigned.
- H [periplasm] + 3-Phospho-D-glycerate [periplasm] -> H [cytosol] + 3-Phospho-D-glycerate [cytosol]. 3-Phospho-D-glycerate  via proton symport, no gene assigned.
- Hydrogensulfide [periplasm] <-> Hydrogensulfide [cytosol]. Hydrogen sulfide via diffusion, no gene assigned.
- Biotin [periplasm] + H2O [cytosol] + ATP [cytosol] -> H [cytosol] + Orthophosphate [cytosol] + Biotin [cytosol] + ADP [cytosol]. ABC Biotin transporter, no gene assigned.
- H2O [cytosol] + ATP [cytosol] + Nicotinate [periplasm] -> Nicotinate [cytosol] + H [cytosol] + Orthophosphate [cytosol] + ADP [cytosol]. ABC Nicotinate transporter, no gene assigned.
- H [periplasm] + Methanol [periplasm] -> H [cytosol] + Methanol [cytosol]. Methanol  via proton symport, no gene assigned.
- Glycolaldehyde [periplasm] + H [periplasm] <-> Glycolaldehyde [cytosol] + H [cytosol]. Glycolaldehyde  via proton symport, no gene assigned.
- Methanethiol [periplasm] + H [periplasm] <-> H [cytosol] + Methanethiol [cytosol]. Methanethiol  via proton symport, no gene assigned.
- H [periplasm] + 5'-Methylthioadenosine [periplasm] <-> H [cytosol] + 5'-Methylthioadenosine [cytosol]. 5'-Methylthioadenosine  via proton symport, no gene assigned.
- H [periplasm] + Selenide [periplasm] <-> H [cytosol] + Selenide [cytosol]. Selenide  via proton symport, no gene assigned.
- 5-Methylcytosine [periplasm] + H [periplasm] <-> 5-Methylcytosine [cytosol] + H [cytosol]. 5-Methylcytosine  via proton symport, no gene assigned.
- H [periplasm] + meso-Tartaricacid [periplasm] <-> meso-Tartaricacid [cytosol] + H [cytosol]. meso-Tartaric acid  via proton symport, no gene assigned.
- H [periplasm] + 4-Coumarate [periplasm] <-> H [cytosol] + 4-Coumarate [cytosol]. 4-Coumarate  via proton symport, no gene assigned.
- Dethiobiotin [periplasm] + H2O [cytosol] + ATP [cytosol] -> H [cytosol] + Orthophosphate [cytosol] + Dethiobiotin [cytosol] + ADP [cytosol]. ABC Dethiobiotin transporter, no gene assigned.
- Aminoacetaldehyde [periplasm] + H [periplasm] <-> H [cytosol] + Aminoacetaldehyde [cytosol]. Aminoacetaldehyde  via proton symport, no gene assigned.
- H [periplasm] + Ethanolamine [periplasm] <-> H [cytosol] + Ethanolamine [cytosol]. Ethanolamine  via proton symport, no gene assigned.
- H2O [cytosol] + ATP [cytosol] + Glycerol [periplasm] -> H [cytosol] + Orthophosphate [cytosol] + Glycerol [cytosol] + ADP [cytosol]. ABC glycerol transporter, no gene assigned.
- Sucrose [periplasm] + H2O [cytosol] + ATP [cytosol] -> Sucrose [cytosol] + H [cytosol] + Orthophosphate [cytosol] + ADP [cytosol]. ABC sucrose transporter, no gene assigned.
- H2O [cytosol] + D-Xylose [periplasm] + ATP [cytosol] -> H [cytosol] + Orthophosphate [cytosol] + D-Xylose [cytosol] + ADP [cytosol]. ABC xylose transporter, no gene assigned.
- H2O [cytosol] + ATP [cytosol] + D-Ribose [periplasm] -> H [cytosol] + Orthophosphate [cytosol] + D-Ribose [cytosol] + ADP [cytosol]. ABC ribose transporter, no gene assigned.
- spermidine [periplasm] + H2O [cytosol] + ATP [cytosol] -> Spermidine [cytosol] + H [cytosol] + Orthophosphate [cytosol] + ADP [cytosol]. ABC spermidine transporter, no gene assigned.
- H2O [cytosol] + ATP [cytosol] + glycerol-3-phosphate [periplasm] -> H [cytosol] + sn-Glycerol3-phosphate [cytosol] + Orthophosphate [cytosol] + ADP [cytosol]. ABC glycerol-3-phosphate transporter, no gene assigned.
- Maltose [periplasm] + H2O [cytosol] + ATP [cytosol] -> Maltose [cytosol] + H [cytosol] + Orthophosphate [cytosol] + ADP [cytosol]. ABC Maltose transporter, no gene assigned.
- H2O [cytosol] + ATP [cytosol] + Orthophosphate [periplasm] -> H [cytosol] + 2 Orthophosphate [cytosol] + ADP [cytosol]. ABC phosphate transporter, no gene assigned.
- H2O [cytosol] + ATP [cytosol] + D-Fructose [periplasm] -> D-Fructose [cytosol] + H [cytosol] + Orthophosphate [cytosol] + ADP [cytosol]. ABC fructose transporter, no gene assigned.
- H [periplasm] + 5'-Deoxyadenosine [periplasm] <-> 5'-Deoxyadenosine [cytosol] + H [cytosol]. 5'-Deoxyadenosine  via proton symport, no gene assigned.
- 2 Sodium [periplasm] + Fumarate [periplasm] <-> 2 Sodium [cytosol] + Fumarate [cytosol]. Fumarate transport via Na+ symport, no gene assigned.
- 2 Sodium [periplasm] + (S)-Malate [periplasm] <-> 2 Sodium [cytosol] + (S)-Malate [cytosol]. (S)-Malate transport via Na+ symport, no gene assigned.
- 2 Sodium [periplasm] + Succinate [periplasm] -> 2 Sodium [cytosol] + Succinate [cytosol]. Succinate transport via Na+ symport, no gene assigned.
- NH3 [periplasm] + 2 H [periplasm] -> NH3 [cytosol] + 2 H [cytosol]. Ammonia transport via proton symport, no gene assigned.
- H2O [cytosol] + D-Alanyl-D-alanine [periplasm] + ATP [cytosol] -> D-Alanyl-D-alanine [cytosol] + H [cytosol] + Orthophosphate [cytosol] + ADP [cytosol]. ABC D-Alanyl-D-alanine transporter, no gene assigned.
- L-Asparagine [periplasm] + H2O [cytosol] + ATP [cytosol] -> H [cytosol] + Orthophosphate [cytosol] + L-Asparagine [cytosol] + ADP [cytosol]. ABC L-asparagine transporter, no gene assigned.
- H2O [cytosol] + ATP [cytosol] + Mannitol [periplasm] -> H [cytosol] + Orthophosphate [cytosol] + Mannitol [cytosol] + ADP [cytosol]. ABC Mannitol transporter, no gene assigned.
- putrescine [periplasm] + H2O [cytosol] + ATP [cytosol] -> H [cytosol] + Orthophosphate [cytosol] + Putrescine [cytosol] + ADP [cytosol]. ABC putrescine transporter, no gene assigned.
- H2O [cytosol] + ATP [cytosol] + thiamine [periplasm] -> Thiamine [cytosol] + H [cytosol] + Orthophosphate [cytosol] + ADP [cytosol]. thiamine ABC transporter, no gene assigned.
- thiosulfate [periplasm] + H2O [cytosol] + ATP [cytosol] -> Thiosulfate [cytosol] + H [cytosol] + Orthophosphate [cytosol] + ADP [cytosol]. ABC thiosulfate transporter, no gene assigned.
- L-alanine-D-glutamate-meso-2,6-diaminoheptanedioate-D-alanine [periplasm] + H2O [cytosol] + ATP [cytosol] -> H [cytosol] + Orthophosphate [cytosol] + L-alanine-D-glutamate-meso-2,6-diaminoheptanedioate-D-alanine [cytosol] + ADP [cytosol]. ABC oligopeptide (tetrapeptide) transporter, no gene assigned.
- Glutathionedisulfide [periplasm] + H2O [cytosol] + ATP [cytosol] -> H [cytosol] + Orthophosphate [cytosol] + Glutathionedisulfide [cytosol] + ADP [cytosol]. ABC Glutathione disulfide (oxidized) transporter, no gene assigned.
- Glutathione [periplasm] + H2O [cytosol] + ATP [cytosol] -> H [cytosol] + Orthophosphate [cytosol] + Glutathione [cytosol] + ADP [cytosol]. ABC glutathione (reduced) transporter, no gene assigned.
- H2O [cytosol] + Mn2 [periplasm] + ATP [cytosol] -> H [cytosol] + Mn2 [cytosol] + Orthophosphate [cytosol] + ADP [cytosol]. ABC Mn+2 transporter, no gene assigned.
- Cobamidecoenzyme [periplasm] + H2O [cytosol] + ATP [cytosol] -> Cobamidecoenzyme [cytosol] + H [cytosol] + Orthophosphate [cytosol] + ADP [cytosol]. ABC cobalamin (Cobamide coenzyme) transporter, no gene assigned.
- Co2 [periplasm] + H2O [cytosol] + ATP [cytosol] -> H [cytosol] + Orthophosphate [cytosol] + Cobaltion [cytosol] + ADP [cytosol]. ABC Co2+ transporter, no gene assigned.
- Fe2 [periplasm] + H2O [cytosol] + ATP [cytosol] -> Fe2 [cytosol] + H [cytosol] + Orthophosphate [cytosol] + ADP [cytosol]. ABC Fe+2 transporter, no gene assigned.
- L-Valine [periplasm] + H2O [cytosol] + ATP [cytosol] -> L-Valine [cytosol] + H [cytosol] + Orthophosphate [cytosol] + ADP [cytosol]. ABC L-valine transporter, no gene assigned.
- L-Methionine [periplasm] + H2O [cytosol] + ATP [cytosol] -> H [cytosol] + Orthophosphate [cytosol] + L-Methionine [cytosol] + ADP [cytosol]. ABC L-methionine transporter, no gene assigned.
- D-Alanine [periplasm] + H2O [cytosol] + ATP [cytosol] -> H [cytosol] + Orthophosphate [cytosol] + D-Alanine [cytosol] + ADP [cytosol]. ABC D-Alanine transporter, no gene assigned.
- L-Cysteine [periplasm] + H2O [cytosol] + ATP [cytosol] -> L-Cysteine [cytosol] + H [cytosol] + Orthophosphate [cytosol] + ADP [cytosol]. ABC L-cysteine transporter, no gene assigned.
- H2O [cytosol] + L-Lysine [periplasm] + ATP [cytosol] -> L-Lysine [cytosol] + H [cytosol] + Orthophosphate [cytosol] + ADP [cytosol]. ABC L-lysine transporter, no gene assigned.
- H2O [cytosol] + ATP [cytosol] + L-Histidine [periplasm] -> H [cytosol] + Orthophosphate [cytosol] + L-Histidine [cytosol] + ADP [cytosol]. ABC L-histidine transporter, no gene assigned.
- L-Leucine [periplasm] + H2O [cytosol] + ATP [cytosol] -> H [cytosol] + Orthophosphate [cytosol] + L-Leucine [cytosol] + ADP [cytosol]. ABC L-leucine transporter, no gene assigned.
- Sodium [periplasm] + Citrate [periplasm] -> Sodium [cytosol] + Citrate [cytosol]. Citrate via sodium symport, no gene assigned.
- H2O [cytosol] + Glycine [periplasm] + ATP [cytosol] -> H [cytosol] + Orthophosphate [cytosol] + Glycine [cytosol] + ADP [cytosol]. ABC L-Glycine transporter, no gene assigned.
- H2O [cytosol] + ATP [cytosol] + Nickel [periplasm] -> H [cytosol] + Orthophosphate [cytosol] + Nickel [cytosol] + ADP [cytosol]. ABC Nickel transporter, no gene assigned.
- L-Alanine [periplasm] + H2O [cytosol] + ATP [cytosol] -> H [cytosol] + Orthophosphate [cytosol] + L-Alanine [cytosol] + ADP [cytosol]. ABC L-Alanine transporter, no gene assigned.
- H2O [cytosol] + ATP [cytosol] + L-Isoleucine [periplasm] -> H [cytosol] + L-Isoleucine [cytosol] + Orthophosphate [cytosol] + ADP [cytosol]. ABC L-isoleucine transporter, no gene assigned.
- L-Arginine [periplasm] + H2O [cytosol] + ATP [cytosol] -> L-Arginine [cytosol] + H [cytosol] + Orthophosphate [cytosol] + ADP [cytosol]. ABC L-arginine transporter, no gene assigned.
- H2O [cytosol] + ATP [cytosol] + Cobinamide [periplasm] -> Cobinamide [cytosol] + H [cytosol] + Orthophosphate [cytosol] + ADP [cytosol]. ABC Cobinamide transporter, no gene assigned.
- H [periplasm] + D-Glycerate [periplasm] <-> H [cytosol] + D-Glycerate [cytosol]. D-Glycerate via proton symport, no gene assigned.
- H2O [cytosol] + D-Sorbitol [periplasm] + ATP [cytosol] -> H [cytosol] + Orthophosphate [cytosol] + D-Sorbitol [cytosol] + ADP [cytosol]. ABC sorbitol transporter, no gene assigned.
- 2 Sodium [periplasm] + 2-Oxopentanoicacid [periplasm] <-> 2 Sodium [cytosol] + 2-Oxopentanoicacid [cytosol]. 2-Oxopentanoic acid transport via Na+ symport, no gene assigned.
- H2O [cytosol] + ATP [cytosol] + Molybdate [periplasm] <-> Molybdate [cytosol] + H [cytosol] + Orthophosphate [cytosol] + ADP [cytosol]. ABC molybdate transporter, no gene assigned.
- 2 Sodium [periplasm] + 2-Oxobutanoate [periplasm] -> 2-Oxobutanoate [cytosol] + 2 Sodium [cytosol]. 2-Oxobutanoate transport via Na+ symport, no gene assigned.
- H2O [cytosol] + ATP [cytosol] + L-proline [periplasm] -> H [cytosol] + Orthophosphate [cytosol] + L-Proline [cytosol] + ADP [cytosol]. ABC L-proline transporter, no gene assigned.
- H2O [cytosol] + ATP [cytosol] + choline [periplasm] -> Choline [cytosol] + H [cytosol] + Orthophosphate [cytosol] + ADP [cytosol]. ABC choline transporter, no gene assigned.
- Fe3 [periplasm] + H2O [cytosol] + ATP [cytosol] -> Fe3 [cytosol] + H [cytosol] + Orthophosphate [cytosol] + ADP [cytosol]. ABC Fe3+ transport, no gene assigned.
- betaine [periplasm] + H2O [cytosol] + ATP [cytosol] -> Betaine [cytosol] + H [cytosol] + Orthophosphate [cytosol] + ADP [cytosol]. ABC glycine betaine transporter, no gene assigned.
- L-Glutamine [periplasm] + H2O [cytosol] + ATP [cytosol] -> L-Glutamine [cytosol] + H [cytosol] + Orthophosphate [cytosol] + ADP [cytosol]. ABC L-glutamine transporter, no gene assigned.
- L-Aspartate [periplasm] + H2O [cytosol] + ATP [cytosol] -> H [cytosol] + Orthophosphate [cytosol] + L-Aspartate [cytosol] + ADP [cytosol]. ABC L-aspartate transporter, no gene assigned.
- L-Glutamate [periplasm] + H2O [cytosol] + ATP [cytosol] -> H [cytosol] + Orthophosphate [cytosol] + L-Glutamate [cytosol] + ADP [cytosol]. ABC L-glutamate transporter, no gene assigned.
- H [periplasm] + 3'-CMP [periplasm] <-> 3'-CMP [cytosol] + H [cytosol]. 3'-CMP transport via proton symport, no gene assigned.
- H [periplasm] + 3'-GMP [periplasm] <-> H [cytosol] + 3'-GMP [cytosol]. 3'-GMP transport via proton symport, no gene assigned.
- H [periplasm] + 3'-AMP [periplasm] <-> H [cytosol] + 3'-AMP [cytosol]. 3'-AMP transport via proton symport, no gene assigned.
- H [periplasm] + 3'-UMP [periplasm] <-> H [cytosol] + 3'-UMP [cytosol]. 3'-UMP transport via proton symport, no gene assigned.
- H [periplasm] + Sulfite [periplasm] -> Sulfite [cytosol] + H [cytosol]. Sulfite  via proton symport, no gene assigned.
- 4-Aminobutyraldehyde [periplasm] + H [periplasm] <-> H [cytosol] + 4-Aminobutyraldehyde [cytosol]. 4-Aminobutyraldehyde  via proton symport, no gene assigned.
- Nitrite [periplasm] + H [periplasm] <-> Nitrite [cytosol] + H [cytosol]. Nitrite via proton symport, no gene assigned.
- D-Proline [periplasm] + H2O [cytosol] + ATP [cytosol] -> H [cytosol] + Orthophosphate [cytosol] + D-Proline [cytosol] + ADP [cytosol]. ABC D-Proline transporter, no gene assigned.
- Nitrate [periplasm] + H2O [cytosol] + ATP [cytosol] <-> Nitrate [cytosol] + H [cytosol] + Orthophosphate [cytosol] + ADP [cytosol]. ABC Nitrate transporter, no gene assigned.
- Nitrogen [periplasm] <-> Nitrogen [cytosol]. Nitrogen via diffusion, no gene assigned.
- H [periplasm] + Propanoate [periplasm] -> H [cytosol] + Propanoate [cytosol]. Propanoate  via proton symport, no gene assigned.
- 3-Sulfopyruvate [periplasm] + H [periplasm] <-> H [cytosol] + 3-Sulfopyruvate [cytosol]. 3-Sulfopyruvate  via proton symport, no gene assigned.
- H2O [cytosol] + ATP [cytosol] + D-Arabitol [periplasm] -> D-Arabitol [cytosol] + H [cytosol] + Orthophosphate [cytosol] + ADP [cytosol]. ABC D-Arabitol transporter, no gene assigned.
- D-Aspartate [periplasm] + H2O [cytosol] + ATP [cytosol] -> H [cytosol] + Orthophosphate [cytosol] + D-Aspartate [cytosol] + ADP [cytosol]. ABC D-Aspartate transporter, no gene assigned.
- L-Cysteate [periplasm] + H2O [cytosol] + ATP [cytosol] -> L-Cysteate [cytosol] + H [cytosol] + Orthophosphate [cytosol] + ADP [cytosol]. ABC L-Cysteate transporter, no gene assigned.
- Hydrogen [periplasm] <-> Hydrogen [cytosol]. Hydrogen via diffusion, no gene assigned.
- H [periplasm] + Ethanol [periplasm] -> H [cytosol] + Ethanol [cytosol]. Ethanol via proton symport, no gene assigned.
- D-Phenylalanine [periplasm] + H2O [cytosol] + ATP [cytosol] -> D-Phenylalanine [cytosol] + H [cytosol] + Orthophosphate [cytosol] + ADP [cytosol]. ABC D-phenylalanine transporter, no gene assigned.
- Ribitol [periplasm] + H2O [cytosol] + ATP [cytosol] -> Ribitol [cytosol] + H [cytosol] + Orthophosphate [cytosol] + ADP [cytosol]. ABC Ribitol transporter, no gene assigned.
- Sodium [periplasm] + Glycolate [periplasm] -> Glycolate [cytosol] + Sodium [cytosol]. Glycolate via Na+ symport, no gene assigned.
- 2-Oxoglutarate [periplasm] + H [periplasm] -> 2-Oxoglutarate [cytosol] + H [cytosol]. 2-Oxoglutarate  via proton symport, no gene assigned.
- 4-Hydroxy-2-oxoglutarate [periplasm] + H [periplasm] -> H [cytosol] + 4-Hydroxy-2-oxoglutarate [cytosol]. 4-Hydroxy-2-oxoglutarate  via proton symport, no gene assigned.
- D-Altronate [periplasm] + H [periplasm] <-> H [cytosol] + D-Altronate [cytosol]. D-Altronate  via proton symport, no gene assigned.
- H [periplasm] + Deoxyribose [periplasm] -> H [cytosol] + Deoxyribose [cytosol]. Deoxyribose  via proton symport, no gene assigned.
- H [periplasm] + 2',3'-CyclicAMP [periplasm] <-> H [cytosol] + 2',3'-CyclicAMP [cytosol]. 2',3'-Cyclic AMP  via proton symport, no gene assigned.
- H [periplasm] + 2',3'-CyclicUMP [periplasm] <-> 2',3'-CyclicUMP [cytosol] + H [cytosol]. 2',3'-Cyclic UMP  via proton symport, no gene assigned.
- H [periplasm] + 2',3'-CyclicCMP [periplasm] <-> 2',3'-CyclicCMP [cytosol] + H [cytosol]. 2',3'-Cyclic CMP  via proton symport, no gene assigned.
- H [periplasm] + 2',3'-CyclicGMP [periplasm] <-> H [cytosol] + 2',3'-CyclicGMP [cytosol]. 2',3'-Cyclic GMP  via proton symport, no gene assigned.
- H2O [cytosol] + ATP [cytosol] + Cholinephosphate [periplasm] -> H [cytosol] + Orthophosphate [cytosol] + Cholinephosphate [cytosol] + ADP [cytosol]. ABC Choline phosphate transporter, no gene assigned.
- D-Arabinose [periplasm] + H2O [cytosol] + ATP [cytosol] -> D-Arabinose [cytosol] + H [cytosol] + Orthophosphate [cytosol] + ADP [cytosol]. ABC D-Arabinose transporter, no gene assigned.
- H2O [cytosol] + ATP [cytosol] + Xylitol [periplasm] -> Xylitol [cytosol] + H [cytosol] + Orthophosphate [cytosol] + ADP [cytosol]. ABC Xylitol transporter, no gene assigned.
- H [periplasm] + (R)-2-Methylmalate [periplasm] -> (R)-2-Methylmalate [cytosol] + H [cytosol]. (R)-2-Methylmalate  via proton symport, no gene assigned.
- H [periplasm] + Acetamide [periplasm] <-> Acetamide [cytosol] + H [cytosol]. Acetamide  via proton symport, no gene assigned.
- H [periplasm] + Hippurate [periplasm] <-> H [cytosol] + Hippurate [cytosol]. Hippurate  via proton symport, no gene assigned.
- Cys-Gly [periplasm] + H2O [cytosol] + ATP [cytosol] -> H [cytosol] + Orthophosphate [cytosol] + Cys-Gly [cytosol] + ADP [cytosol]. ABC Cys-Gly transporter, no gene assigned.
- D-1-Aminopropan-2-olO-phosphate [periplasm] + H [periplasm] <-> D-1-Aminopropan-2-olO-phosphate [cytosol] + H [cytosol]. D-1-Aminopropan-2-ol O-phosphate  via proton symport, no gene assigned.
- Chitobiose [periplasm] + H [periplasm] <-> H [cytosol] + Chitobiose [cytosol]. Chitobiose  via proton symport, no gene assigned.